7,8-Dihydroneopterin 3'-triphosphate
KEGG compound C04895
Also called: 2-Amino-4-hydroxy-6-(erythro-1,2,3-trihydroxypropyl)dihydropteridine triphosphate; 6-(L-erythro-1,2-Dihydroxypropyl 3-triphosphate)-7,8-dihydropterin; 6-[(1S,2R)-1,2-Dihydroxy-3-triphosphooxypropyl]-7,8-dihydropterin

[Properties]
Formula: C9H16N5O13P3
Exact mass: 494.9957
Mol weight: 495.17

[Reactions]
GTP + H2O <=> 7,8-Dihydroneopterin 3'-triphosphate + Formate (R00424, EC 3.5.4.16)
7,8-Dihydroneopterin 3'-triphosphate <=> 6-Pyruvoyltetrahydropterin + Triphosphate (R04286, EC 4.2.3.12)
7,8-Dihydroneopterin 3'-triphosphate + 3 H2O <=> 7,8-Dihydroneopterin + 3 Orthophosphate (R04620, EC 3.1.3.1)
7,8-Dihydroneopterin 3'-triphosphate + H2O <=> Dihydroneopterin phosphate + Diphosphate (R04638, EC 3.6.1.67)
7,8-Dihydroneopterin 3'-triphosphate + H2O <=> 2,5-Diamino-6-(5'-triphosphoryl-3',4'-trihydroxy-2'-oxopentyl)-amino-4-oxopyrimidine (R04639, EC 3.5.4.16)
7,8-Dihydroneopterin 3'-triphosphate + H2O <=> 6-Carboxy-5,6,7,8-tetrahydropterin + Acetaldehyde + Triphosphate (R09959, EC 4.1.2.50)
7,8-Dihydroneopterin 3'-triphosphate <=> 7,8-Dihydromonapterin 3'-triphosphate (R11082, EC 5.1.99.7)
7,8-Dihydroneopterin 3'-triphosphate <=> 6-(Hydroxymethyl)-7,8-dihydropterin + Glycolaldehyde triphosphate (R11719, EC 4.1.2.60)

[Pathways]
Folate biosynthesis (map00790)
Metabolic pathways (map01100)
Biosynthesis of cofactors (map01240)

[Modules]
Tetrahydrofolate biosynthesis, GTP => THF (M00126)
Tetrahydrofolate biosynthesis, mediated by PTPS, GTP => THF (M00841)
Tetrahydrobiopterin biosynthesis, GTP => BH4 (M00842)
L-threo-Tetrahydrobiopterin biosynthesis, GTP => L-threo-BH4 (M00843)
PreQ1 biosynthesis, GTP => 7-Aminomethyl-7-deazaguanine (M00988)

[Cross-references]
PubChem: 7446
ChEBI: 18372
KNApSAcK: C00007510
J-GLOBAL: J642.224A
